MNXR198254: R08013

Reaction: UDP + chalcone 2'-O-glucoside + H(+) = UDP-alpha-D-glucose + 2',4,4',6'-tetrahydroxychalcone
Mass and charge balanced.
EC numbers: 2.4.1; 2.4.1.-

The same reaction in each source database:
- MetaCyc RXN-8283: UDP-alpha-D-glucose + naringenin chalcone => H+ + chalcone 2'-O-glucoside + UDP
- ModelSEED rxn07803 (R08013): UDP-glucose + H+ + Isosalipurpol = UDP + Phlorizin chalcone
- ModelSEED rxn24749 (RXN-8283.c): H+ + Isosalipurpol + UDP-GLUCOSE = UDP + Phlorizin chalcone
